Connecting the Insulin pathway to the Drosophila autophagy machinery
Drosophila as a model system to study autophagy. Jonathan Zirin, et al. Semin Immunopathol. ;32(4):363-372. PMC3562086, F1

Connecting the Insulin pathway to the Drosophila autophagy machinery. Both branches of the insulin pathway downstream of Akt regulate autophagy in Drosophila. Insulin signaling inhibits Tor, allowing for autophagic vesicle induction by a complex containing Atg1 and Atg13. The mechanism of autophagy induction by FOXO remains unknown, although it likely involves transcriptional regulation of autophagy-related (Atg) genes. Vesicle nucleation by the Class III PI3K/Vps34 complex is regulated, in part, by Tor/Atg1 activity. Elongation and completion of the autophagosome require the Atg8-PE and Atg12 ubiquitin-like conjugation systems. Many of the components of these complexes have been demonstrated to be active in Drosophila autophagy (colored boxes). However, the function of several conserved autophagy proteins (white boxes) in Drosophila remains undetermined

Possible Homo sapiens genes, matched automatically to the figure's text: RICTOR, TSC2, RHEB, ATG5, ATG3, ATG10, ATG13, ATG7, ATG12
